MNXR115834: diferric-transferrin reductase

Reaction: NADH (MNXM10) + an oxidized transferrin (MNXM168756) = a reduced transferrin (MNXM169002) + NAD(+) (MNXM8)
Not balanced or not checked.
Compounds:
- NADH (MNXM10; chebi:57945), C21H27N7O14P2, charge -2, SMILES NC(=O)C1=CN([C@@H]2O[C@H](COP(=O)([O-])OP(=O)([O-])OC[C@H]3O[C@@H](N4C=NC5=C4N=CN=C5N)[C@H](O)[C@@H]3O)[C@@H](O)[C@H]2O)C=CC1
- an oxidized transferrin (MNXM168756; metacycM:Oxidized-Transferrins)
- a reduced transferrin (MNXM169002; metacycM:Reduced-Transferrins)
- NAD(+) (MNXM8; chebi:57540), C21H26N7O14P2, charge -1, SMILES NC(=O)C1=CC=C[N+]([C@@H]2O[C@H](COP(=O)([O-])OP(=O)([O-])OC[C@H]3O[C@@H](N4C=NC5=C4N=CN=C5N)[C@H](O)[C@@H]3O)[C@@H](O)[C@H]2O)=C1
EC numbers: 1.16.1.2 (diferric-transferrin reductase)

The same reaction in each source database:
- MetaCyc DIFFERIC-TRANSFERRIN-REDUCTASE-RXN: a reduced transferrin + NAD+ = an oxidized transferrin + NADH + H+
- ModelSEED rxn19479 (diferric-transferrin reductase; DIFFERIC-TRANSFERRIN-REDUCTASE-RXN.c; NADH diferric transferrin reductase; diferric transferrin reductase; transferrin reductase; transferrin[Fe(II)]2:NAD+ oxidoreductase): NAD + Reduced-Transferrins = NADH + H+ + Oxidized-Transferrins
